Compound: Oxybutynin
KEGG compound C07360

## Properties
- Formula: C22H31NO3
- Exact mass: 357.2304
- Mol weight: 357.49

## Comment
- Same as: D00465

## Cross-references
- CAS: 5633-20-5
- PubChem: 9564
- NIKKAJI: J8.038A
